Relations of Homo sapiens XPOT in Comparative Toxicogenomics Database, through Pathway Commons
Pathway Commons computed the links between genes from records about chemicals. Many just mean that two genes share a chemical or a treatment in the cited papers.

XPOT has its expression controlled by INS [PMID 28628672]; TP53 [PMID 19946333].
XPOT has its state changed by AQP7 [PMID 11972053, 32406909]; AQP9 [PMID 11972053, 19341753, 32406909]; AS3MT [PMID 28537708, 32406909]; CTSL [PMID 23968587, 32406909]; GSTO1 [PMID 16930657, 32406909]; OGA; PNP [PMID 12928150, 19248796, 32406909]; SLCO1B1 [PMID 16479312, 32406909].
XPOT is affected by 1-nitropyrene [PMID 19041380]; 17beta-estradiol [PMID 20106945, 31614463]; 2,2',4,4'-Tetrabromodiphenyl ether [PMID 31675489]; 2,3,7,8-tetrachlorodibenzodioxine [PMID 20106945, 21632981]; 3-isobutyl-1-methyl-7H-xanthine [PMID 28628672]; Arsenic Trioxide [PMID 25419056]; Bisphenol B [PMID 34186270]; N(alpha)-methyl-L-tryptophan [PMID 31054353]; N-methyl-4-phenylpyridinium [PMID 24810058, 28801915]; acrylamide [PMID 32763439]; aflatoxin B1 [PMID 20106945, 21632981]; all-trans-retinoic acid [PMID 15498508, 18614847, 33167477]; aristolochic acid A [PMID 33212167]; arsenite(3-) [PMID 32406909]; benzo[a]pyrene [PMID 17879257, 20106945, 21632981, 27901495]; bisphenol A [PMID 25181051, 29275510, 30903817, 32981897, 33670352, 37567409]; bisphenol F [PMID 28628672, 34186270]; calcitriol [PMID 16847355, 18614847]; carbamazepine [PMID 25979313]; cyclosporin A [PMID 20106945, 21632981, 25562108, 27989131]; dexamethasone [PMID 28628672]; enzyme inhibitor [PMID 23301498]; indometacin [PMID 28628672]; ivermectin [PMID 32959892]; ketoconazole [PMID 36621641].
XPOT is affected by methylmercury chloride [PMID 28001369]; methylparaben [PMID 31745603]; paracetamol [PMID 22230336, 29067470]; perfluorononanoic acid [PMID 32588087]; phenobarbital [PMID 19159669]; piroxicam [PMID 21858171]; quercetin [PMID 21632981]; ribonucleotide; silicon dioxide [PMID 25895662]; sodium arsenite [PMID 28595984, 34032870]; sulforaphane [PMID 31838189]; sunitinib [PMID 31533062]; tamibarotene [PMID 15498508]; thapsigargin [PMID 22378314]; tunicamycin [PMID 22378314, 29453283]; valproic acid [PMID 29154799].
XPOT is in a complex with G3BP1.